Proteomic Characterization of Middle Ear Fluid Confirms Neutrophil Extracellular Traps as a Predominant Innate Immune Response in Chronic Otitis Media
Proteomic Characterization of Middle Ear Fluid Confirms Neutrophil Extracellular Traps as a Predominant Innate Immune Response in Chronic Otitis Media. Stephanie Val, et al. PLoS One. 2016;11(4):e0152865. PMC4831838, F4

A. 10 most abundant proteins realted to the pro-inflammatory cytokine IL-8 and associated molecular and cellular functions. The relationships between IL-8 and the proteins detected in MEE samples are represented by lines and arrows as detailed in the legend. The functions assigned by IPA along with the number of molecules implicated and the p value are listed on top. (LYZ lysozyme; AZU1 azurocidin; PRTN3 proteinase 3; CTSG Cathepsin G; CAMP cAMP receptor protein; MPO myeloperoxidase; LTF lactoferrin; MUC5AC mucin 5AC; MUC5B mucin 5B; MUC2B mucin 2B; ELANE neutrophil elastase; BPIFA1 BPI Fold Containing Family A, Member 1; ITGAM integrin alpha M; SERPINB1 leukocyte elastase inhibitor; S100A8/9 S100 calcium-binding protein A8/9; PIGR Polymeric immunoglobulin receptor; DMBT1 Deleted in Malignant Brain Tumors-1. B. Neutrophil proteins detected in the MEEs centered/focused on ELANE. Relationships between these and other non-neutrophilic proteins are represented by lines an arrows as detailed the legend.

Automatic matches of the figure's words to Homo sapiens gene names (unchecked): AZU1, LYZ, BPI, LTF, PRTN3, ELANE, S100A9, CTSG, SERPINB1, MPO, DMBT1, BPIFA1, PIGR, MUC2, ITGAM
